(Gal)2 (Glc)3
KEGG glycan G06942

## Properties
* Mass: 828.7
* Composition: (Gal)2 (Glc)3

## Cross-references
* CCSD
* GlyTouCan: G28925EU
* JCGGDB: JCGG-STR012832
